Pathway: L-tryptophan biosynthesis
Organism: Burkholderia pseudomallei (strain 1710b)

Class: Amino-acid biosynthesis

Sub-pathway: L-tryptophan from chorismate
Step 2 of 5: Anthranilate phosphoribosyltransferase, gene trpD (BURPS1710b_3577), UniProt Q3JNB1, EC 2.4.2.18
  N-(5-phospho-beta-D-ribosyl)anthranilate + diphosphate = 5-phospho-alpha-D-ribose 1-diphosphate + anthranilate [RHEA:11768]
  Cofactors: Mg(2+)
  Function: Catalyzes the transfer of the phosphoribosyl group of 5-phosphorylribose-1-pyrophosphate (PRPP) to anthranilate to yield N-(5'-phosphoribosyl)-anthranilate (PRA).
  Evidence for the pathway: by sequence model
Step 4 of 5: Indole-3-glycerol phosphate synthase, gene trpC (BURPS1710b_3578), UniProt Q3JNB0, EC 4.1.1.48
  1-(2-carboxyphenylamino)-1-deoxy-D-ribulose 5-phosphate + H(+) = (1S,2R)-1-C-(indol-3-yl)glycerol 3-phosphate + CO2 + H2O [RHEA:23476]
  Evidence for the pathway: by sequence model
